3-keto-C20-CoA (cpd16784) in ModelSEED biochemistry

Formed in:
- H+ + Malonyl-CoA + octadecanoyl-CoA <=> CoA + CO2 + 3-keto-C20-CoA (rxn12903)
Consumed in:
- NADPH + H+ + 3-keto-C20-CoA <=> NADP + 3-hydroxy-C20-CoA (rxn13002)